L-valine + O2 + H2O = 3-methyl-2-oxobutanoate + H2O2 + NH4(+)
Rhea reaction RHEA:61252

Left side:
- L-valine [L-valine zwitterion]: CHEBI:57762; formula C5H11NO2, charge 0; SMILES CC(C)[C@H]([NH3+])C(=O)[O-]
- O2 [dioxygen]: CHEBI:15379; formula O2, charge 0; SMILES O=O
- H2O [water]: CHEBI:15377; formula H2O, charge 0; SMILES O
Right side:
- 3-methyl-2-oxobutanoate: CHEBI:11851; formula C5H7O3, charge -1; SMILES CC(C)C(=O)C(=O)[O-]
- H2O2 [hydrogen peroxide]: CHEBI:16240; formula H2O2, charge 0; SMILES OO
- NH4(+) [ammonium]: CHEBI:28938; formula H4N, charge 1; SMILES [NH4+]
Reaction SMILES (left to right): CC(C)[C@H]([NH3+])C(=O)[O-].O=O.[H]O[H]>>CC(C)C(=O)C(=O)[O-].[H]OO[H].[H][N+]([H])([H])[H]
Status: approved, chemically balanced.
Gene Ontology function: GO:0001716 L-amino-acid oxidase activity
Specific form of: an L-alpha-amino acid + O2 + H2O = a 2-oxocarboxylate + H2O2 + NH4(+) (RHEA:13781)

Enzymes curated in Swiss-Prot (5 proteins, 5 organisms):
- Agkistrodon laticinctus (Broad-banded copperhead) (Agkistrodon contortrix laticinctus): L-amino-acid oxidase (P0CC16; experimental; PMID:10441379)
- Bothrops jararaca (Jararaca) (Bothrops jajaraca): L-amino-acid oxidase (P0DI88; experimental; PMID:18346051, PMID:19101583)
- Bothrops moojeni (Lance-headed viper) (Caissaca): L-amino-acid oxidase BmooLAAO-I (Q6TGQ8; experimental; PMID:17320169)
- Bothrops pirajai (Piraja's lancehead): L-amino-acid oxidase (P0C2D1; experimental; PMID:16809041)
- Vipera berus berus (Common viper): L-amino-acid oxidase (P0C2D7; experimental; PMID:16574513)

Literature: PMID:24738050, PMID:22490662
